Text mining of the figure suggests these Homo sapiens genes: IRS1, TNF, IL1B
Text mining of the figure suggests these Mus musculus genes: Irs1, Tnf, Il1b

Caption: Inhibition of insulin signaling pathway by inflammatory signaling. Pro-inflammatory cytokines, including IL-1β, IL-6, and TNF, can activate inflammatory signaling pathways through their receptors. Then activated MAPK and NF-κB signaling pathways inhibit insulin signaling by altering the phosphorylation status of IRS-1, and further lead to a reduction of glucose uptake by adipocyte.
Paper: Adipose tissue macrophage in obesity-associated metabolic diseases. Jingfei Yao, et al. Front Immunol. 2022;13:977485. PMC9478335, F3
Pathway figure: Adipose tissue macrophage in obesity-associated metabolic diseases
